Organism: Brevibacillus brevis (strain 47 / JCM 6285 / NBRC 100599)

Sub-pathway: 7,8-dihydroneopterin triphosphate from GTP
Step 1 of 1: GTP cyclohydrolase 1, gene folE (BBR47_24590), UniProt C0ZCC7, EC 3.5.4.16
  GTP + H2O = 7,8-dihydroneopterin 3'-triphosphate + formate + H(+) [RHEA:17473]
  Evidence for the pathway: by sequence model

Pathway: 7,8-dihydroneopterin triphosphate biosynthesis (cofactor biosynthesis) in Brevibacillus brevis (strain 47 / JCM 6285 / NBRC 100599).
